pheophorbidase (PPD, UniProt O23512)

Organism: Arabidopsis thaliana
EC: 3.1.1.82

Reactions catalysed
pheophorbide a + Hydrogen Ion + Water => Pyrophaeophorbide a + Methanol + Carbon dioxide

Function
Pheophorbidase is a probable enzyme in the cytosol theorized to convert pheophorbide a into pyropheophorbide a.